Tlr4: innate immunity interactions
Curated in InnateDB. Organism: Mus musculus.

Pik3cd physically associates with Tlr4 (physical association). anti bait coimmunoprecipitation, macrophage, ascites, PMID 25022365
Tlr2 and Tlr4 physically associate with Cd180 (physical association). anti bait coimmunoprecipitation, macrophage, ascites, PMID 23521167